MNXR131258: carboxypeptidase M

Reaction: Dansyl-Ala (MNXM167598) + L-arginine (MNXM739527) = Dansyl-Ala-Arg (MNXM167599) + H2O (WATER)
Not balanced or not checked.
Compounds:
- Dansyl-Ala (MNXM167598; sabiorkM:27612)
- L-arginine (MNXM739527; chebi:32682), C6H15N4O2, charge 1, SMILES NC(=[NH2+])NCCC[C@H]([NH3+])C(=O)[O-]
- Dansyl-Ala-Arg (MNXM167599; sabiorkM:27613)
- H2O (WATER; mnx:WATER), H2O, charge 0, SMILES [H]O[H]
EC numbers: 3.4.17.12 (carboxypeptidase M)

The same reaction in each source database:
- SABIO-RK 12359: H2O + Dansyl-Ala-Arg = L-Arginine + Dansyl-Ala
